glucuronate isomerase
Rhea reaction RHEA:13049

Enzyme classification: EC 5.3.1.12, glucuronate isomerase
Equation: D-glucuronate = D-fructuronate
Left side:
- D-glucuronate [D-glucopyranuronate]: CHEBI:58720; formula C6H9O7, charge -1; SMILES O=C([O-])[C@H]1OC(O)[C@H](O)[C@@H](O)[C@@H]1O
Right side:
- D-fructuronate [D-fructofuranuronate]: CHEBI:59863; formula C6H9O7, charge -1; SMILES O=C([O-])[C@H]1OC(O)(CO)[C@@H](O)[C@@H]1O
Reaction SMILES (left to right): O=C([O-])[C@H]1OC(O)[C@H](O)[C@@H](O)[C@@H]1O>>O=C([O-])[C@H]1OC(O)(CO)[C@@H](O)[C@@H]1O
Status: approved, chemically balanced.
Gene Ontology function: GO:0008880 glucuronate isomerase activity
Cross-references: EcoCyc GLUCUROISOM-RXN; MetaCyc GLUCUROISOM-RXN; KEGG R01482

Enzymes curated in Swiss-Prot (132 proteins, 132 organisms):
- Thermotoga maritima (strain ATCC 43589 / DSM 3109 / JCM 10099 / NBRC 100826 / MSB8): uxaC, Uronate isomerase (Q9WXR9; experimental; PMID:22925190)
- Actinobacillus succinogenes (strain ATCC 55618 / DSM 22257 / CCUG 43843 / 130Z): uxaC, Uronate isomerase (A6VKM8; by sequence model)
- Bacillus licheniformis (strain ATCC 14580 / DSM 13 / JCM 2505 / CCUG 7422 / NBRC 12200 / NCIMB 9375 / NCTC 10341 / NRRL NRS-1264 / Gibson 46): uxaC, Uronate isomerase (Q65F21; by sequence model)
- Bacillus pumilus (strain SAFR-032): uxaC, Uronate isomerase (A8FHC4; by sequence model)
- Bacillus subtilis (strain 168): uxaC, Uronate isomerase (O34808)
- Bacillus velezensis (strain DSM 23117 / BGSC 10A6 / LMG 26770 / FZB42) (Bacillus amyloliquefaciens subsp. plantarum): uxaC, Uronate isomerase (A7Z3M5; by sequence model)
- Bacteroides fragilis (strain ATCC 25285 / DSM 2151 / CCUG 4856 / JCM 11019 / LMG 10263 / NCTC 9343 / Onslow / VPI 2553 / EN-2): uxaC, Uronate isomerase (Q5LCT3; by sequence model)
- Bacteroides fragilis (strain YCH46): uxaC, Uronate isomerase (Q64TY9; by sequence model)
- Bacteroides thetaiotaomicron (strain ATCC 29148 / DSM 2079 / JCM 5827 / CCUG 10774 / NCTC 10582 / VPI-5482 / E50): uxaC, Uronate isomerase (Q8A9J2; by sequence model)
- Brachyspira hyodysenteriae (strain ATCC 49526 / WA1): uxaC, Uronate isomerase (C0QWA9; by sequence model)
- Brucella canis (strain ATCC 23365 / NCTC 10854 / RM-666): uxaC, Uronate isomerase (A9MC99; by sequence model)
- Brucella melitensis biotype 1 (strain ATCC 23456 / CCUG 17765 / NCTC 10094 / 16M): uxaC, Uronate isomerase (Q8YCQ2)
- Brucella suis (strain ATCC 23445 / NCTC 10510): uxaC, Uronate isomerase (A9WZA1; by sequence model)
- Brucella suis biovar 1 (strain 1330): uxaC, Uronate isomerase (Q8FVM4; by sequence model)
- Caldanaerobacter subterraneus subsp. tengcongensis (strain DSM 15242 / JCM 11007 / NBRC 100824 / MB4) (Thermoanaerobacter tengcongensis): uxaC, Uronate isomerase (Q8R8Q6; by sequence model)
- Caldicellulosiruptor bescii (strain ATCC BAA-1888 / DSM 6725 / KCTC 15123 / Z-1320) (Anaerocellum thermophilum): uxaC, Uronate isomerase (B9MS46; by sequence model)
- Caldicellulosiruptor saccharolyticus (strain ATCC 43494 / DSM 8903 / Tp8T 6331): uxaC, Uronate isomerase (A4XKU9; by sequence model)
- Caulobacter vibrioides (strain ATCC 19089 / CIP 103742 / CB 15) (Caulobacter crescentus): uxaC, Uronate isomerase (Q9A874; by sequence model)
- Caulobacter vibrioides (strain NA1000 / CB15N) (Caulobacter crescentus): uxaC, Uronate isomerase (B8H5V4; by sequence model)
- Cellvibrio japonicus (strain Ueda107) (Pseudomonas fluorescens subsp. cellulosa): uxaC, Uronate isomerase (B3PBK5; by sequence model)
- Clostridium acetobutylicum (strain ATCC 824 / DSM 792 / JCM 1419 / IAM 19013 / LMG 5710 / NBRC 13948 / NRRL B-527 / VKM B-1787 / 2291 / W): uxaC, Uronate isomerase (Q97L70; by sequence model)
- Clostridium perfringens (strain 13 / Type A): uxaC, Uronate isomerase (Q8XP14; by sequence model)
- Corynebacterium efficiens (strain DSM 44549 / YS-314 / AJ 12310 / JCM 11189 / NBRC 100395): uxaC, Uronate isomerase (Q8FMX2; by sequence model)
- Corynebacterium glutamicum (strain ATCC 13032 / DSM 20300 / JCM 1318 / BCRC 11384 / CCUG 27702 / LMG 3730 / NBRC 12168 / NCIMB 10025 / NRRL B-2784 / 534): uxaC, Uronate isomerase (Q8NMT1)
- Cronobacter sakazakii (strain ATCC BAA-894) (Enterobacter sakazakii): uxaC, Uronate isomerase (A7MIR9; by sequence model)
- Cutibacterium acnes (strain DSM 16379 / KPA171202) (Propionibacterium acnes): uxaC, Uronate isomerase (Q6A5D0; by sequence model)
- Edwardsiella ictaluri (strain 93-146): uxaC, Uronate isomerase (C5BH54; by sequence model)
- Endomicrobium trichonymphae: uxaC, Uronate isomerase (B1GZ68; by sequence model)
- Escherichia coli (strain 55989 / EAEC): uxaC, Uronate isomerase (B7LH20; by sequence model)
- Escherichia coli (strain ATCC 8739 / DSM 1576 / NBRC 3972 / NCIMB 8545 / WDCM 00012 / Crooks): uxaC, Uronate isomerase (B1IRM5; by sequence model)
- Escherichia coli (strain K12 / DH10B): uxaC, Uronate isomerase (B1XG96; by sequence model)
- Escherichia coli (strain K12 / MC4100 / BW2952): uxaC, Uronate isomerase (C4ZR08; by sequence model)
- Escherichia coli (strain K12): uxaC, Uronate isomerase (P0A8G3)
- Escherichia coli (strain SE11): uxaC, Uronate isomerase (B6I464; by sequence model)
- Escherichia coli (strain SMS-3-5 / SECEC): uxaC, Uronate isomerase (B1LFJ0; by sequence model)
- Escherichia coli O127:H6 (strain E2348/69 / EPEC): uxaC, Uronate isomerase (B7UIZ9; by sequence model)
- Escherichia coli O139:H28 (strain E24377A / ETEC): uxaC, Uronate isomerase (A7ZRX6; by sequence model)
- Escherichia coli O157:H7: uxaC, Uronate isomerase (Q8XAI7; by sequence model)
- Escherichia coli O157:H7 (strain EC4115 / EHEC): uxaC, Uronate isomerase (B5YRY4; by sequence model)
- Escherichia coli O17:K52:H18 (strain UMN026 / ExPEC): uxaC, Uronate isomerase (B7ND80; by sequence model)
- Escherichia coli O1:K1 / APEC: uxaC, Uronate isomerase (A1AG09; by sequence model)
- Escherichia coli O45:K1 (strain S88 / ExPEC): uxaC, Uronate isomerase (B7MB25; by sequence model)
- Escherichia coli O6:H1 (strain CFT073 / ATCC 700928 / UPEC): uxaC, Uronate isomerase (P0A8G4)
- Escherichia coli O6:K15:H31 (strain 536 / UPEC): uxaC, Uronate isomerase (Q0TD14; by sequence model)
- Escherichia coli O7:K1 (strain IAI39 / ExPEC): uxaC, Uronate isomerase (B7NJV5; by sequence model)
- Escherichia coli O8 (strain IAI1): uxaC, Uronate isomerase (B7LZZ6; by sequence model)
- Escherichia coli O81 (strain ED1a): uxaC, Uronate isomerase (B7N095; by sequence model)
- Escherichia coli O9:H4 (strain HS): uxaC, Uronate isomerase (A8A4Q0; by sequence model)
- Escherichia fergusonii (strain ATCC 35469 / DSM 13698 / CCUG 18766 / IAM 14443 / JCM 21226 / LMG 7866 / NBRC 102419 / NCTC 12128 / CDC 0568-73): uxaC, Uronate isomerase (B7LMX3; by sequence model)
- Flavobacterium johnsoniae (strain ATCC 17061 / DSM 2064 / JCM 8514 / BCRC 14874 / CCUG 350202 / NBRC 14942 / NCIMB 11054 / UW101) (Cytophaga johnsonae): uxaC, Uronate isomerase (A5FC03; by sequence model)
- Geobacillus stearothermophilus (Bacillus stearothermophilus): uxaC, Uronate isomerase (Q9ZFL8)
- Geobacillus thermodenitrificans (strain NG80-2): uxaC, Uronate isomerase (A4IP75; by sequence model)
- Haemophilus influenzae (strain 86-028NP): uxaC, Uronate isomerase (Q4QPJ6; by sequence model)
- Haemophilus influenzae (strain PittGG): uxaC, Uronate isomerase (A5UFL7; by sequence model)
- Halalkalibacterium halodurans (strain ATCC BAA-125 / DSM 18197 / FERM 7344 / JCM 9153 / C-125) (Bacillus halodurans): uxaC, Uronate isomerase (Q9KEZ4; by sequence model)
- Histophilus somni (strain 2336) (Haemophilus somnus): uxaC, Uronate isomerase (B0URH4; by sequence model)
- Klebsiella variicola (strain 342) (Klebsiella pneumoniae): uxaC, Uronate isomerase (B5XTW7; by sequence model)
- Lachnoclostridium phytofermentans (strain ATCC 700394 / DSM 18823 / ISDg) (Clostridium phytofermentans): uxaC, Uronate isomerase (A9KNI7; by sequence model)
- Lachnospira eligens (strain ATCC 27750 / DSM 3376 / VPI C15-48 / C15-B4) (Eubacterium eligens): uxaC, Uronate isomerase (C4Z5P8; by sequence model)
- Lactococcus lactis subsp. cremoris (strain MG1363): uxaC, Uronate isomerase (A2RJK5; by sequence model)
- Lactococcus lactis subsp. cremoris (strain SK11): uxaC, Uronate isomerase (Q02XT4; by sequence model)
- Lactococcus lactis subsp. lactis (strain IL1403) (Streptococcus lactis): uxaC, Uronate isomerase (Q9CF53; by sequence model)
- Latilactobacillus sakei subsp. sakei (strain 23K) (Lactobacillus sakei subsp. sakei): uxaC, Uronate isomerase (Q38ZF1; by sequence model)
- Mannheimia succiniciproducens (strain KCTC 0769BP / MBEL55E): uxaC, Uronate isomerase (Q65V59; by sequence model)
- Marinomonas sp. (strain MWYL1): uxaC, Uronate isomerase (A6VZ14; by sequence model)
- Mesorhizobium japonicum (strain LMG 29417 / CECT 9101 / MAFF 303099) (Mesorhizobium loti (strain MAFF 303099)): uxaC, Uronate isomerase (Q98EW1; by sequence model)
- Nostoc punctiforme (strain ATCC 29133 / PCC 73102): uxaC, Uronate isomerase (Q9KHA1; by sequence model)
- Oceanobacillus iheyensis (strain DSM 14371 / CIP 107618 / JCM 11309 / KCTC 3954 / HTE831): uxaC, Uronate isomerase (Q8CXN4; by sequence model)
- Opitutus terrae (strain DSM 11246 / JCM 15787 / PB90-1): uxaC, Uronate isomerase (B1ZP77; by sequence model)
- Pectobacterium atrosepticum (strain SCRI 1043 / ATCC BAA-672) (Erwinia carotovora subsp. atroseptica): uxaC, Uronate isomerase (Q6D9H0; by sequence model)
- Pectobacterium carotovorum subsp. carotovorum (strain PC1): uxaC, Uronate isomerase (C6DKE7; by sequence model)
- Phenylobacterium zucineum (strain HLK1): uxaC, Uronate isomerase (B4RGF5; by sequence model)
- Phocaeicola vulgatus (strain ATCC 8482 / DSM 1447 / JCM 5826 / CCUG 4940 / NBRC 14291 / NCTC 11154) (Bacteroides vulgatus): uxaC, Uronate isomerase (A6L4U4; by sequence model)
- Photorhabdus laumondii subsp. laumondii (strain DSM 15139 / CIP 105565 / TT01) (Photorhabdus luminescens subsp. laumondii): uxaC, Uronate isomerase (Q7N9X5; by sequence model)
- Rhizobium meliloti (strain 1021) (Ensifer meliloti) (Sinorhizobium meliloti): uxaC, Uronate isomerase (Q92V04; by sequence model)
- Rhizorhabdus wittichii (strain DSM 6014 / CCUG 31198 / JCM 15750 / NBRC 105917 / EY 4224 / RW1) (Sphingomonas wittichii): uxaC, Uronate isomerase (A5V7I1; by sequence model)
- Salmonella agona (strain SL483): uxaC, Uronate isomerase (B5F623; by sequence model)
- Salmonella arizonae (strain ATCC BAA-731 / CDC346-86 / RSK2980): uxaC, Uronate isomerase (A9MQL9; by sequence model)
- Salmonella choleraesuis (strain SC-B67): uxaC, Uronate isomerase (Q57JX8; by sequence model)
- Salmonella dublin (strain CT_02021853): uxaC, Uronate isomerase (B5FV01; by sequence model)
- Salmonella enteritidis PT4 (strain P125109): uxaC, Uronate isomerase (B5QYB2; by sequence model)
- Salmonella gallinarum (strain 287/91 / NCTC 13346): uxaC, Uronate isomerase (B5RE96; by sequence model)
- Salmonella heidelberg (strain SL476): uxaC, Uronate isomerase (B4THM8; by sequence model)
- Salmonella newport (strain SL254): uxaC, Uronate isomerase (B4T5P8; by sequence model)
- Salmonella paratyphi A (strain AKU_12601): uxaC, Uronate isomerase (B5BFV0; by sequence model)
- Salmonella paratyphi A (strain ATCC 9150 / SARB42): uxaC, Uronate isomerase (Q5PMP8; by sequence model)
- Salmonella paratyphi B (strain ATCC BAA-1250 / SPB7): uxaC, Uronate isomerase (A9N4U7; by sequence model)
- Salmonella paratyphi C (strain RKS4594): uxaC, Uronate isomerase (C0PYB6; by sequence model)
- Salmonella schwarzengrund (strain CVM19633): uxaC, Uronate isomerase (B4TVB3; by sequence model)
- Salmonella typhi: uxaC, Uronate isomerase (Q8Z3R7; by sequence model)
- Salmonella typhimurium (strain LT2 / SGSC1412 / ATCC 700720): uxaC, Uronate isomerase (Q8ZM23; by sequence model)
- Serratia proteamaculans (strain 568): uxaC, Uronate isomerase (A8GJX5; by sequence model)
- Shigella boydii serotype 18 (strain CDC 3083-94 / BS512): uxaC, Uronate isomerase (B2U1U1; by sequence model)
- Shigella boydii serotype 4 (strain Sb227): uxaC, Uronate isomerase (Q31WU2; by sequence model)
- Shigella flexneri: uxaC, Uronate isomerase (P0A8G5)
- Shigella flexneri serotype 5b (strain 8401): uxaC, Uronate isomerase (Q0T0H6; by sequence model)
- Shigella sonnei (strain Ss046): uxaC, Uronate isomerase (Q3YXD9; by sequence model)
- Shouchella clausii (strain KSM-K16) (Alkalihalobacillus clausii): uxaC, Uronate isomerase (Q5WJC1; by sequence model)
- Solibacter usitatus (strain Ellin6076): uxaC, Uronate isomerase (Q01VN6; by sequence model)
- Sphingopyxis alaskensis (strain DSM 13593 / LMG 18877 / RB2256) (Sphingomonas alaskensis): uxaC, Uronate isomerase (Q1GNM2; by sequence model)
- Staphylococcus haemolyticus (strain JCSC1435): uxaC, Uronate isomerase (Q4L320; by sequence model)
- Streptococcus agalactiae serotype III (strain NEM316): uxaC, Uronate isomerase (Q8E6A3; by sequence model)
- Streptococcus agalactiae serotype Ia (strain ATCC 27591 / A909 / CDC SS700): uxaC, Uronate isomerase (Q3K204; by sequence model)
- Streptococcus agalactiae serotype V (strain ATCC BAA-611 / 2603 V/R): uxaC, Uronate isomerase (Q8E0M9; by sequence model)
- Streptococcus equi subsp. equi (strain 4047): uxaC, Uronate isomerase (C0MA32; by sequence model)
- Streptococcus equi subsp. zooepidemicus (strain H70): uxaC, Uronate isomerase (C0MCL4; by sequence model)
- Streptococcus equi subsp. zooepidemicus (strain MGCS10565): uxaC, Uronate isomerase (B4U237; by sequence model)
- Streptococcus pneumoniae (strain 70585): uxaC, Uronate isomerase (C1CAV7; by sequence model)
- Streptococcus uberis (strain ATCC BAA-854 / 0140J): uxaC, Uronate isomerase (B9DSL9; by sequence model)
- Thermotoga neapolitana (strain ATCC 49049 / DSM 4359 / NBRC 107923 / NS-E): uxaC, Uronate isomerase (B9K773; by sequence model)
- Thermotoga petrophila (strain ATCC BAA-488 / DSM 13995 / JCM 10881 / RKU-1): uxaC, Uronate isomerase (A5IL06; by sequence model)
- Thermotoga sp. (strain RQ2): uxaC, Uronate isomerase (B1LA87; by sequence model)
- Vibrio parahaemolyticus serotype O3:K6 (strain RIMD 2210633): uxaC, Uronate isomerase (Q87FH3; by sequence model)
- Vibrio vulnificus (strain CMCP6): uxaC, Uronate isomerase (Q8D556; by sequence model)
- Vibrio vulnificus (strain YJ016): uxaC, Uronate isomerase (Q7MBZ3; by sequence model)
- Xanthomonas campestris pv. campestris (strain 8004): uxaC, Uronate isomerase (Q4UNX6; by sequence model)
- Xanthomonas campestris pv. campestris (strain ATCC 33913 / DSM 3586 / NCPPB 528 / LMG 568 / P 25): uxaC, Uronate isomerase (Q8P3F4; by sequence model)
- Xanthomonas campestris pv. campestris (strain B100): uxaC, Uronate isomerase (B0RZ13; by sequence model)
- Xanthomonas citri pv. citri (strain 306): uxaC, Uronate isomerase (Q8PET9; by sequence model)
- Xanthomonas euvesicatoria pv. vesicatoria (strain 85-10) (Xanthomonas campestris pv. vesicatoria): uxaC, Uronate isomerase (Q3BMC5; by sequence model)
- Xanthomonas oryzae pv. oryzae (strain KACC10331 / KXO85): uxaC, Uronate isomerase (Q9AM27; by sequence model)
- Xanthomonas oryzae pv. oryzae (strain MAFF 311018): uxaC, Uronate isomerase (Q2NXQ2; by sequence model)
- Yersinia enterocolitica serotype O:8 / biotype 1B (strain NCTC 13174 / 8081): uxaC, Uronate isomerase (A1JR25; by sequence model)
- Yersinia pestis: uxaC, Uronate isomerase (Q8ZIC6; by sequence model)
- Yersinia pestis (strain Pestoides F): uxaC, Uronate isomerase (A4THL9; by sequence model)
- Yersinia pestis bv. Antiqua (strain Angola): uxaC, Uronate isomerase (A9R1P0; by sequence model)
- Yersinia pestis bv. Antiqua (strain Antiqua): uxaC, Uronate isomerase (Q1C300; by sequence model)
- Yersinia pestis bv. Antiqua (strain Nepal516): uxaC, Uronate isomerase (Q1CMK0; by sequence model)
- Yersinia pseudotuberculosis serotype I (strain IP32953): uxaC, Uronate isomerase (Q665N8; by sequence model)
- Yersinia pseudotuberculosis serotype IB (strain PB1/+): uxaC, Uronate isomerase (B2K3C6; by sequence model)
- Yersinia pseudotuberculosis serotype O:1b (strain IP 31758): uxaC, Uronate isomerase (A7FE06; by sequence model)
- Yersinia pseudotuberculosis serotype O:3 (strain YPIII): uxaC, Uronate isomerase (B1JL96; by sequence model)

Literature: PMID:14409051, PMID:13794771
